Late-Onset Alzheimer’s Disease, Heating up and Foxed by Several Proteins: Pathomolecular Effects of the Aging Process
Late-Onset Alzheimer’s Disease, Heating up and Foxed by Several Proteins: Pathomolecular Effects of the Aging Process. Felipe P. Perez, et al. J Alzheimers Dis. ;40(1):1-17. PMC4126605, Fig. 1

Schematic representation of interlocking roles for heat shock factors and FOXO3 in Aβ metabolism. Healthy cell. HSF, HSP, and FOXO3 are all at normal expression and activity. A minority of AβPP is processed via the β-secretase pathway, producing Aβ, at least some of which is directed intracellularly for functions such as transcription factor activity. HSF binds to HSP and is activated. Active HSF (*) is directed to the nucleus where it upregulates (among others) HSP expression. HSP activation (HSP90) directs excess intracellular Aβ toward proteasomes, where it is degraded to amino acids (AA). FOXO3, among its multiple functions, catalyzes formation of amyloid plaque from Aβ. In addition, extracellular non-plaque Aβ is cleared by enzymes such as insulin-degrading enzyme (IDE).
